Glycerophospholipid metabolism in Levilactobacillus brevis
Subsystem of Ankrah2021 - Genome scale metabolic model of Drosophila gut microbe Lactobacillus brevis (BioModels MODEL2002040005), a genome-scale metabolic model of Levilactobacillus brevis. It holds 13 reactions and 11 genes.

1. Glycerophosphodiester phosphodiesterase (Glycerophosphocholine), EC 3.1.4.46
   sn-Glycero-3-phosphocholine + H2O → Choline + Glycerol 3-phosphate + H+  (cytoplasm)
   Genes: LbDm2_0659 or LbDm2_0359 or LbDm2_2094 or LbDm2_0359

2. Glycerol kinase, EC 2.7.1.30
   ATP + Glycerol ⇌ ADP + Glycerol 3-phosphate + H+  (cytoplasm)
   Genes: LbDm2_0260 or LbDm2_0260

3. Glycerol-3-phosphate dehydrogenase (NAD), EC 1.1.1.94
   Dihydroxyacetone phosphate + H+ + Nicotinamide adenine dinucleotide - reduced ⇌ Glycerol 3-phosphate + Nicotinamide adenine dinucleotide  (cytoplasm)
   Genes: LbDm2_0538

4. PGSA_LPL, EC 2.7.8.5
   0.01 CDPdiacylglycerol (LPL specific) + Glycerol 3-phosphate ⇌ CMP + H+ + 0.01 Phosphatidylglycerophosphate (LPL specific)  (cytoplasm)
   Genes: LbDm2_0687

5. PGPP_LPL, EC 3.1.3.27
   H2O + 0.01 Phosphatidylglycerophosphate (LPL specific) → 0.01 Phospatidylglycerol (LPL specific) + Phosphate  (cytoplasm)
   Genes: non-geneassociatedreaction

6. CLPNS_LPL
   0.02 Phospatidylglycerol (LPL specific) ⇌ 0.01 Cardiolipin (LPL specific) + Glycerol  (cytoplasm)
   Genes: LbDm2_1896

7. Glycerol-3-phosphate cytidylyltransferase, EC 2.7.7.39
   CTP + Glycerol 3-phosphate + H+ → CDP-glycerol + Diphosphate  (cytoplasm)
   Genes: LbDm2_0877

8. Glycerol-3-phosphate oxidase, EC 1.1.3.21
   Glycerol 3-phosphate + O2 → Dihydroxyacetone phosphate + Hydrogen peroxide  (cytoplasm)
   Genes: no_Lb_equivalent

9. Glycerophosphodiester phosphodiesterase (Glycerophosphoethanolamine), EC 3.1.4.46
   sn-Glycero-3-phosphoethanolamine + H2O → Ethanolamine + Glycerol 3-phosphate + H+  (cytoplasm)
   Genes: LbDm2_0659 or LbDm2_0359 or LbDm2_2094 or LbDm2_0359

10. Glycerophosphodiester phosphodiesterase (Glycerophosphoserine), EC 3.1.4.46
   Glycerophosphoserine + H2O → Glycerol 3-phosphate + H+ + L-Serine  (cytoplasm)
   Genes: LbDm2_0659 or LbDm2_0359 or LbDm2_2094 or LbDm2_0359

11. Glycerophosphodiester phosphodiesterase (Glycerophosphoglycerol), EC 3.1.4.46
   Glycerophosphoglycerol + H2O → Glycerol 3-phosphate + Glycerol + H+  (cytoplasm)
   Genes: LbDm2_0659 or LbDm2_0359 or LbDm2_2094 or LbDm2_0359

12. Glycerophosphodiester phosphodiesterase (Glycerophosphoinositol), EC 3.1.4.46
   sn-Glycero-3-phospho-1-inositol + H2O → Glycerol 3-phosphate + H+ + myo-Inositol  (cytoplasm)
   Genes: LbDm2_0659 or LbDm2_0359 or LbDm2_2094 or LbDm2_0359

13. DASYN_LPL, EC 2.7.7.41
   CTP + H+ + 0.01 phosphatidic acid (Lb plantarum specific) ⇌ 0.01 CDPdiacylglycerol (LPL specific) + Diphosphate  (cytoplasm)
   Genes: LbDm2_0038